Cleaved-Helper-Comp-Proteinease (cpd26738) in ModelSEED biochemistry

Synonyms: cleaved helper component proteinase

MetaCyc Cleaved-Helper-Comp-Proteinease

Formed in:
- H2O + helper-component-proteinease <=> Cleaved-Helper-Comp-Proteinease + Peptides (rxn18128, EC 3.4.22.45)
- H2O + helper-component-proteinease <=> Cleaved-Helper-Comp-Proteinease + Peptides-holder (rxn44966, EC 3.4.22.45)